Automatic matches of the figure's words to Homo sapiens gene names (unchecked): AKT3, KDR, AKT2, VEGFC, NRP1, VEGFA, AKT1, VEGFB, EIF2AK3, SSTR2, VEGFD, PGF

Caption: Schematic diagram of the pathway linking SSTR2 activation to the prevention of occludin decrease induced by high glucose. Solid arrows, activation; dashed arrows, inhibition; VEGF, vascular endothelial growth factor; VEGFR, VEGF receptor; NRP1, neuropilin 1; SSTR2, somatostatin receptor 2; Akt, protein kinase B; ERK, extracellular signal-related kinase.
Paper: Occludin downregulation in high glucose is regulated by SSTR2 via the VEGF/NRP1/Akt signaling pathway in RF/6A cells. Mengling Li, et al. Exp Ther Med. 2017 Aug;14(2):1732-1738. PMC5526144, F6
Pathway figure: Pathway linking SSTR2 activation to the prevention of occludin decrease induced by high glucose
